Clps, colipase, pancreatic (Mus musculus)

Lipid-related gene in the LIPID MAPS Proteome Database (LMP002656). Gene ID 109791. UniProt Q9CQC2.

Synonyms: 2200003J09Rik
Alternate names: colipase
Map Location: 17 17 B1
Function: Colipase is a cofactor of pancreatic lipase. It allows the lipase to anchor itself to the lipid-water interface. Without colipase the enzyme is washed off by bile salts, which have an inhibitory effect on the lipase.
Function: Enterostatin has a biological activity as a satiety signal. {ECO:0000250}.
Similarity: Belongs to the colipase family. {ECO:0000255 PROSITE- ProRule:PRU00674}.
Subcellular Location: Secreted.
Subunit: Forms a 1:1 stoichiometric complex with pancreatic lipase. {ECO:0000255 PROSITE-ProRule:PRU00674}.
Tissue Specificity: Expressed by the pancreas.
KEGG pathways: Fat digestion and absorption
Reactome pathways: Digestion of dietary lipid; Retinoid metabolism and transport
GO function: enzyme activator activity (IEA)
GO process: digestion (IEA); lipid catabolic process (IEA)
GO component: extracellular vesicular exosome (IEA)
Domains: Colipase; Colipase, C-terminal; Colipase, N-terminal; Colipase, conserved site